Developmental Lineages of the Mammary Gland

Organism: Homo sapiens
Source: Reactome R-HSA-9924644

Parent pathway: Developmental Cell Lineages of the Integumentary System
Contains the pathways:
- Developmental Lineage of Mammary Gland Luminal Epithelial Cells
- Developmental Lineage of Mammary Gland Myoepithelial Cells
- Developmental Lineage of Mammary Stem Cells
- Developmental Lineage of Mammary Gland Alveolar Cells

Mammals are named for the presence of mammary glands which produce milk, the primary source of nutrition for young mammals. These glands are epidermal structures, evolutionarily considered to be modified sweat (apocrine) glands, with features similar to apocrine glands, and as such represent epidermal appendages. The development of mammary glands is a complex, multi‑stage process that begins during fetal development and continues through puberty, pregnancy, and lactation. Stages of mammary gland development are regulated by hormonal cues and growth factors through a variety of molecular pathways. The primary components of mammary glands are mammary epithelial cells, which differentiate into luminal and myoepithelial cells, and stromal cells that provide structural and physiological support. The key stages of mammary gland development include the formation of mammary buds, ductal elongation, alveolar differentiation, and lactation. This module describes the key cell lineage paths involved in mammary gland development during fetal development, puberty, and lactation in adulthood, focusing on the regulatory roles of estrogen, progesterone, growth factors, and critical signaling pathways like WNT, NOTCH, and Hedgehog. For review, please refer to Howard and Gusterson 2000, Gusterson and Stein 2012, Macias and Hinck 2012, Visvader and Stingl 2014, and Watson and Khaled 2020.
Mammary gland development begins in the embryo with the formation of the lens‑like mammary placodes around embryonic day 10 (E10) in mice (five pairs) (Mailleux et al. 2002). The mammary placode appears as a thickening of the ectoderm and consists largely of epithelial cells (reviewed in Watson and Khaled 2020). In humans, the first signs of breast development are seen around gestational week GW5, when a 2–4 cell layer mammary line (also known as milk streak or mammary band) appears as a thickening in the ectoderm that extends from the axilla to the groin (reviewed in Gusterson and Stein 2012). The milk line is not visible during mouse mammary gland development (Mailleux et al. 2002). During GW6 and GW7, a thickening in the thoracic region, called the mammary crest, forms a four to six cell‑wide ridge, while the rest of the milk line involutes (reviewed in Gusterson and Stein 2012). Subsequently, mammary crest forms into a nodule that begins sinking into differentiating mesenchyme, forming a flask‑shaped structure, which is accompanied by nipple formation, and followed by the downgrowth of a number of tubes of epithelium into the stroma to form the early major ducts, all together constituting a structure known as the primary bud (reviewed in Gusterson and Stein 2012). The major ducts continue to grow, along with side branches, from the primary bud, developing a lumen and becoming lined by two layers of cuboidal cells (reviewed in Gusterson and Stein 2012). A very large variation in the degree of fetal mammary gland development is observed in neonates, which is probably attributable to differences in maternal hormone level and nutrition (reviewed in Gusterson and Stein 2012).
In mice, critical molecular signaling pathways active during this stage that ensure the correct placement and early formation of the gland have been characterized in a lot more detail than in humans (reviewed in Gusterson and Stein 2012). Many of the signaling pathways identified in mouse fetal mammary gland development are regulated by paracrine factors secreted by mesenchymal cells that surround the mammary placode. Wnt/β‑catenin signaling is crucial for the initiation of mammary placode formation (reviewed in Lindvall et al. 2007). Wnt ligands (such as Wnt4 and Wnt10b) bind to their receptors (Frizzled and co‑receptors like LRP5/6), leading to the stabilization and nuclear translocation of β‑catenin (Ctnnb1) (reviewed in Lindvall et al. 2007). Once in the nucleus, β‑catenin interacts with LEF1:TCF transcription factor complexes, driving the expression of genes required for the epithelial thickening and subsequent formation of the mammary placode (reviewed in Lindvall et al. 2007).
This module describes four cell developmental lineages of the mammary gland: mammary stem cells, mammary luminal epithelial cells, mammary alveolar cells, and mammary myoepithelial cells.
The developmental lineage of mammary stem cells (MaSCs) is derived from embryonic non-neural surface ectoderm cells. In the mouse, MaSCs are defined as those cells that are able to generate a functional mammary gland when transplanted in vivo (Shackleton et al. 2006; Stingl et al. 2006), but there is evidence that mouse MaSCs isolated at different stages of mammary gland morphogenesis are not completely identical (Desgrosellier et al. 2014). Most data available on human MaSCs is derived from adult stem-like cells in human mammary glands that are able to differentiate in vitro into both myoepithelial and ductal (luminal) epithelial cells and thus are also known as mammary bipotent progenitors (MBiPs), and it is uncertain how much these adult human MaSCs/MBiPs differ from human embryonic and fetal MaSCs (reviewed in Phillips and Kuperwasser 2014).
The developmental lineage of mammary gland luminal epithelial cells shows two branches of luminal progenitors, the ones committed to the ductal fate and the ones predisposed to the alveolar fate, and development of luminal ductal epithelial cells that line mammary ducts from the former ones (reviewed in Visvader and Stingl 2014).
The developmental lineage of mammary gland alveolar cells show the differentiation of milk-secreting lactocytes that line the alveoli of the mammary gland, which is initiated during pregnancy (reviewed in Visvader and Stingl 2014).
The developmental lineage of mammary gland myoepithelial cells shows the development of spindle shaped myoepithelial cells that form the sheath around the mammary ducts and alveoli, contracting in response to oxytocin to enable milk secretion (reviewed in Stingl et al. 2005, Watson and Khaled 2020).
Evidence (PubMed): 33191272, 17873348, 16397499, 24888586, 11149569, 25482617, 16395311, 15886886, 22844349, 11782400, 25117682, 22426022

Genes (sub-pathways included) (5): AREG, EGF, FGF10, PRL, TGFA